MNXR196333: 3,5,7-trioxododecanoyl-CoA CoA-lyase (2,4-dihydroxy-6-pentylbenzoate-forming)

Reaction: 3,5,7-trioxododecanoyl-CoA = H(+) + CoA + olivetolate
Mass and charge balanced.
EC numbers: 4.4.1.26 (olivetolic acid cyclase)

The same reaction in each source database:
- KEGG R10278 (3,5,7-trioxododecanoyl-CoA CoA-lyase (2,4-dihydroxy-6-pentylbenzoate-forming)): 3,5,7-Trioxododecanoyl-CoA <=> CoA + 2,4-Dihydroxy-6-pentylbenzoate
- MetaCyc RXN-13612: 3,5,7-trioxododecanoyl-CoA => coenzyme A + olivetolate + H+
- Rhea 34123: 3,5,7-trioxododecanoyl-CoA = olivetolate + CoA + H(+)
